Peptidase C19
Organism: Homo sapiens
Source: UniProt family, family

Members (75):
1. CYLD, PAN2, USP1, USP10, USP11, USP12, USP13, USP14, USP15, USP16, USP17L1, USP17L10, USP17L11, USP17L12, USP17L13, USP17L15, USP17L17, USP17L18, USP17L19, USP17L2, USP17L20, USP17L21, USP17L22, USP17L23, USP17L24, USP17L3, USP17L4, USP17L5, USP17L6P, USP17L7, USP17L8, USP18, USP19, USP2, USP20, USP21, USP22, USP24, USP25, USP26, USP27X, USP28, USP29, USP3, USP30, USP31, USP32, USP33, USP34, USP35
2. USP36, USP37, USP38, USP39, USP4, USP40, USP42, USP43, USP44, USP45, USP46, USP47, USP48, USP49, USP5, USP50, USP51, USP53, USP54, USP6, USP7, USP8, USP9X, USP9Y, USPL1